# dppA->ykfD operon

Organism: Bacillus subtilis 168
Source: SubtiWiki

Genes in order:
1. dppA (BSU_12920): D-alanyl-aminopeptidase
2. dppB (BSU_12930): dipeptide ABC transporter (permease)
3. dppC (BSU_12940): dipeptide ABC transporter (permease)
4. dppD (BSU_12950): dipeptide ABC transporter (ATP-binding protein)
5. dppE (BSU_12960): dipeptide ABC transporter (dipeptide-binding protein)
6. ykfA (BSU_12970): unknown
7. ykfB (BSU_12980): L-Ala-D/L-Glu epimerase
8. ykfC (BSU_12990): D-glutamyl-L-amino acid peptidase
9. ykfD (BSU_13000): dipeptide ABC transporter (permease)

Repressed by: codY
Sigma factor: sigA
